Organism: Saccharomyces cerevisiae S288C
EC: 1.1.1.170

Reactions catalysed:
 4β-methyl-4α-carboxy-cholesta-8,24-dien-3β-ol + NADP => 3-Keto-4-methylzymosterol + Carbon dioxide + NADPH
 4α-carboxy-5α-cholesta-8,24-dien-3β-ol + NADP => 5α-cholesta-8,24-dien-3-one + Carbon dioxide + NADPH

Enzyme or complex: C-3 sterol dehydrogenase (ERG26, UniProt P53199)